Pathway: gluconeogenesis
Organism: Acetivibrio thermocellus (strain ATCC 27405 / DSM 1237 / JCM 9322 / NBRC 103400 / NCIMB 10682 / NRRL B-4536 / VPI 7372) (Clostridium thermocellum)

Class: Carbohydrate biosynthesis

Member: Phosphoenolpyruvate carboxykinase [GTP], gene pckG (Cthe_2874), UniProt A3DJE3, EC 4.1.1.32
  oxaloacetate + GTP = phosphoenolpyruvate + GDP + CO2 [RHEA:10388]
  Cofactors: Mn(2+)
  Location: Cytoplasm
  Function: Catalyzes the conversion of oxaloacetate (OAA) to phosphoenolpyruvate (PEP), the rate-limiting step in the metabolic pathway that produces glucose from lactate and other precursors derived from the citric acid cycle.
  Evidence for the pathway: by sequence model
Member: Glucose-6-phosphate isomerase, gene pgi (Cthe_0217), UniProt A3DBX9, EC 5.3.1.9
  alpha-D-glucose 6-phosphate = beta-D-fructose 6-phosphate [RHEA:11816]
  Location: Cytoplasm
  Function: Catalyzes the reversible isomerization of glucose-6-phosphate to fructose-6-phosphate.
  Evidence for the pathway: by sequence model
Member: Triosephosphate isomerase, gene tpiA (Cthe_0139), UniProt A3DBQ1, EC 5.3.1.1
  D-glyceraldehyde 3-phosphate = dihydroxyacetone phosphate [RHEA:18585]
  Location: Cytoplasm
  Function: Involved in the gluconeogenesis. Catalyzes stereospecifically the conversion of dihydroxyacetone phosphate (DHAP) to D-glyceraldehyde-3-phosphate (G3P).
  Evidence for the pathway: by sequence model
